HLTF (Homo sapiens): relations recorded in Comparative Toxicogenomics Database
Gene-to-gene relations here were derived automatically, often by joining two papers through a shared chemical. They need not mean that one gene acts on the other.

HLTF has its expression controlled by CYP3A4 [PMID 33884520].
HLTF has its state changed by AQP7 [PMID 11972053, 32406909]; AQP9 [PMID 11972053, 19341753, 32406909]; AS3MT [PMID 28537708, 32406909]; CTSL [PMID 23968587, 32406909]; GSTO1 [PMID 16930657, 32406909]; PNP [PMID 12928150, 19248796, 32406909]; SLCO1B1 [PMID 16479312, 32406909].
HLTF is affected by (-)-epigallocatechin 3-gallate [PMID 22079256]; 2,3,7,8-tetrachlorodibenzodioxine [PMID 22574217, 34747641]; 2-methylcholine [PMID 21179406]; 2-naphthylamine [PMID 18247414]; 2-palmitoylglycerol [PMID 37199045]; 5-aza-2'-deoxycytidine [PMID 17571247]; CGP 52608 [PMID 28238834]; FR900359 [PMID 37730182]; N(alpha)-methyl-L-tryptophan [PMID 31054353]; Nicotine [PMID 18247414]; Resveratrol [PMID 23557933]; all-trans-retinoic acid [PMID 16604517, 33167477]; antimonite [PMID 32076005]; aristolochic acid A [PMID 33212167]; arsenite(3-) [PMID 32406909]; benzo[a]pyrene [PMID 18247414, 27901495, 32717239]; caffeine [PMID 35688186]; cyclosporin A [PMID 20106945, 25562108]; dicrotophos [PMID 28302478]; ivermectin [PMID 32959892]; methyl methanesulfonate [PMID 23649840]; motexafin gadolinium [PMID 16357179]; nickel atom [PMID 23195993]; oxybenzone [PMID 36581016]; paracetamol [PMID 21420995, 33387578].
HLTF is affected by perfluorooctane-1-sulfonic acid [PMID 27153767]; perfluorooctanoic acid [PMID 26879310]; potassium chromate [PMID 22079256]; quercetin [PMID 21632981]; ribonucleotide; testosterone [PMID 33359661]; valproic acid [PMID 23179753, 25979313, 28001369, 29154799]; zinc acetate [PMID 16357179].
HLTF is in a complex with G3BP1; RORA.